MNXR129417: beta-lactamase

Reaction: cefotetan + H2O = Substituted beta-amino acid
Not balanced or not checked.
Compounds:
- cefotetan (MNXM1107844; chebi:3499), C17H17N7O8S4, charge 0, SMILES CO[C@@]1(NC(=O)C2SC(=C(C(N)=O)C(=O)O)S2)C(=O)N2C(C(=O)O)=C(CSC3=NN=NN3C)CS[C@@H]21
- H2O (WATER; mnx:WATER), H2O, charge 0, SMILES [H]O[H]
- Substituted beta-amino acid (MNXM740674; sabiorkM:6865)
EC numbers: 3.5.2.6 (beta-lactamase)

The same reaction in each source database:
- SABIO-RK 10074: H2O + Cefotetan = Substituted beta-amino acid
